Pathway: CTP biosynthesis via de novo pathway
Organism: Beijerinckia indica subsp. indica (strain ATCC 9039 / DSM 1715 / NCIMB 8712)

Class: Pyrimidine metabolism

Sub-pathway: CTP from UDP
Step 2 of 2: CTP synthase, gene pyrG (Bind_1452), UniProt B2IKQ2, EC 6.3.4.2
  UTP + L-glutamine + ATP + H2O = CTP + L-glutamate + ADP + phosphate + 2 H(+) [RHEA:26426]
  L-glutamine + H2O = L-glutamate + NH4(+) [RHEA:15889]
  UTP + NH4(+) + ATP = CTP + ADP + phosphate + 2 H(+) [RHEA:16597]
  Regulation: Allosterically activated by GTP, when glutamine is the substrate; GTP has no effect on the reaction when ammonia is the substrate. The allosteric effector GTP functions by stabilizing the protein conformation that binds the tetrahedral intermediate(s) formed during glutamine hydrolysis. Inhibited by the product CTP, via allosteric rather than competitive inhibition.
  Function: Catalyzes the ATP-dependent amination of UTP to CTP with either L-glutamine or ammonia as the source of nitrogen. Regulates intracellular CTP levels through interactions with the four ribonucleotide triphosphates.
  Evidence for the pathway: by sequence model
